RFC5: innate immunity interactions
Curated in InnateDB. Organism: Homo sapiens.

- EED physically associates with RFC5 (physical association). anti bait coimmunoprecipitation, epithelial cell, prostate gland, PMID 24457600